PAPPA (Homo sapiens): relations recorded in Comparative Toxicogenomics Database
Pathway Commons computed the links between genes from records about chemicals. Many just mean that two genes share a chemical or a treatment in the cited papers.

PAPPA catalyses a step that precedes the step catalysed by AGT [PMID 20130263, 28235592]; AKR1C2 [PMID 11158055, 20130263]; AKR1C3 [PMID 19010312, 20036328, 20130263, 25463305]; AKR1C4 [PMID 11158055, 20130263]; AKR1D1 [PMID 18624455, 20130263]; CGA [PMID 18401014, 19228890, 19603415, 20130263, 20610540, 25016925 and 3 more]; CXCL8 [PMID 15780010, 20130263]; FSHB [PMID 15967414, 16837613, 17954979, 19228890, 20130263, 20660033 and 2 more]; INHBA [PMID 20130263, 20660033]; LHB [PMID 15525572, 15967414, 16303614, 16522735, 17379658, 17760987 and 8 more]; SRD5A1 [PMID 20130263, 23183084, 25463305]; TGFB1 [PMID 18635743, 20130263].
PAPPA changes the state of ABCG5 [PMID 17055487, 20130263]; ABCG8 [PMID 17055487, 20130263]; AHR [PMID 10478797, 20130263]; AR [PMID 12676605, 17021048, 17804755, 20130263, 20438827]; BID [PMID 20130263, 22615136, 23482746]; CASP3 [PMID 20130263, 23482746]; CDK2 [PMID 18850315, 20130263]; CDKN1A [PMID 18850315, 20130263]; CDKN1B [PMID 18850315, 20130263]; CHRNA4 [PMID 11517245, 20130263]; CHRNB2 [PMID 11517245, 20130263]; CRH [PMID 20130263, 20702571]; CRHR1 [PMID 20130263, 20702571]; CYP17A1 [PMID 14522586, 20130263]; CYP2C9 [PMID 20130263, 21768169]; EDN1 [PMID 20130263, 21795739]; ESR2 [PMID 19913605, 20130263]; FOXO1 [PMID 20130263, 21768169]; G6PC1 [PMID 20130263, 21768169]; GH1 [PMID 15772906, 20130263]; GNRH1 [PMID 10566683, 20130263]; HNF4A [PMID 20130263, 21768169]; HSD17B10 [PMID 20130263, 25526675]; IGF1 [PMID 10077652, 10898936, 11158056, 11264294, 11522292, 11606061 and 10 more]; IGFBP1 [PMID 20085912, 20130263, 26604029].
PAPPA changes the state of IGFBP2 [PMID 15809018, 20130263]; IGFBP3 [PMID 15809018, 20130263]; IL11 [PMID 20074812, 20130263]; IL12A [PMID 20130130, 20130263]; IL12B [PMID 20130130, 20130263]; IL6 [PMID 16134523, 17000234, 20130263, 22546503]; INHBA [PMID 17636213, 20130263]; LEP [PMID 16048798, 20130263]; MMP3 [PMID 16009159, 20130263]; MMP7 [PMID 16009159, 20130263]; NCOA1 [PMID 20130263, 21768169]; NR1I2 [PMID 14613717, 16054614, 20130263, 21291553]; NR1I3 [PMID 20130263, 21768169]; NR3C1 [PMID 16507850, 17509631, 18060946, 20130263]; ORM1 [PMID 8946472, 16901474, 20130263]; ORM2 [PMID 8946472, 20130263]; PCK1 [PMID 20130263, 21768169]; PGR [PMID 1544902, 4375319, 7414049, 14579009, 14667981, 15189034 and 9 more]; PRL [PMID 20074812, 20130263, 26604029, 32004626]; PTK2 [PMID 20130263, 21933904, 23482746]; SHBG [PMID 20130263, 25349334]; TGFB1 [PMID 16403803, 20130263]; VEGFA [PMID 16888808, 20130263].
PAPPA controls production of progesterone [PMID 20130263].
PAPPA has its expression controlled by ESR2 [PMID 20404318]; IL1B; NOG [PMID 27188386]; TNF.
PAPPA has its state changed by CXCL8 [PMID 25435355, 28238931]; HSPA1A [PMID 25435355, 31730894].
PAPPA is affected by 17beta-estradiol [PMID 19429434, 19484750, 20404318, 20660070, 31614463]; 2,2',5,5'-tetrachlorobiphenyl [PMID 36804509]; 2,3,7,8-tetrachlorodibenzodioxine [PMID 19684285, 26159488, 33387578]; 3,4-dichloroaniline [PMID 24172598]; 8-Br-cAMP [PMID 20147733]; Aflatoxin B2 alpha [PMID 30157460]; Arsenic Trioxide [PMID 22521957]; CGP 52608 [PMID 28238834]; Manganese [PMID 17175027]; N(6)-methyladenosine [PMID 35971034]; Octicizer [PMID 28282128]; Resveratrol [PMID 16338976, 24781252]; actinomycin D [PMID 16338976]; aflatoxin B1 [PMID 27153756, 30157460]; all-trans-retinoic acid [PMID 21934132]; anthra[1,9-cd]pyrazol-6(2H)-one [PMID 24781252]; aristolochic acid A [PMID 33212167]; arsenite(3-) [PMID 23974009]; benzo[a]pyrene [PMID 22316170, 25435355, 27901495]; benzo[a]pyrene diol epoxide I [PMID 19150397, 20018196, 20382639]; benzo[e]pyrene [PMID 30157460]; beta-naphthoflavone [PMID 32858204]; bisphenol A [PMID 29275510, 31601247]; butanal [PMID 26079696]; calcitriol [PMID 26485663].
PAPPA is affected by cisplatin [PMID 19561079, 27392435]; crocidolite asbestos [PMID 24160326]; cycloheximide [PMID 19684285]; dexamethasone [PMID 25047013]; dioxygen [PMID 26516004]; disodium selenite [PMID 24383545]; diuron [PMID 24172598]; dorsomorphin [PMID 27188386]; doxorubicin [PMID 29803840]; entinostat [PMID 26272509, 27188386]; formaldehyde [PMID 17938736]; geldanamycin [PMID 26705709]; gemcitabine [PMID 20531411]; levonorgestrel [PMID 19074003]; manganese(II) chloride [PMID 17175027]; mercury dibromide [PMID 27188386]; methapyrilene [PMID 30157460]; methylmercury chloride [PMID 23179753, 26272509, 27188386, 28001369]; microcystin-LR [PMID 37342990]; phenethyl isothiocyanate; phenylmercury acetate [PMID 26272509, 27188386]; polychlorobiphenyl [PMID 21334430]; progesterone [PMID 18497975, 20660070, 21273126, 21795739]; raloxifene hydrochloride [PMID 19429434]; sodium arsenite [PMID 29301061, 34032870].
PAPPA is affected by succimer [PMID 26378955]; sunitinib [PMID 31533062]; temozolomide [PMID 31758290]; testosterone undecanoate [PMID 19074003]; triadimefon [PMID 26705709]; trichostatin A [PMID 24935251, 26705709]; triphenyl phosphate [PMID 28282128]; troglitazone [PMID 19140230]; valproic acid [PMID 23179753, 24935251, 26705709, 27188386, 28001369]; zoledronic acid [PMID 24714768].
PAPPA is in a complex with RORA.